Relations of Homo sapiens N(2)-formyl-N(1)-(5-phospho-D-ribosyl)glycinamide(2-) in Recon X, through Pathway Commons
The pairs below are inferred automatically from reactions and complexes. Any citations are for those, not for the pair itself.

N(2)-formyl-N(1)-(5-phospho-D-ribosyl)glycinamide(2-) is produced from 10-formyltetrahydrofolate(2-) [PMID 2183217, 9328467, 9473452, 12450384]; N(1)-(5-phospho-D-ribosyl)glycinamide(1-) [PMID 2183217, 9328467, 9473452, 12450384].
N(2)-formyl-N(1)-(5-phospho-D-ribosyl)glycinamide(2-) is used to produce 10-formyltetrahydrofolate(2-) [PMID 2183217, 9328467, 9473452, 12450384]; 2-formamido-N(1)-(5-O-phosphonato-D-ribosyl)acetamidine; L-glutamate(1-); N(1)-(5-phospho-D-ribosyl)glycinamide(1-) [PMID 2183217, 9328467, 9473452, 12450384].
N(2)-formyl-N(1)-(5-phospho-D-ribosyl)glycinamide(2-) reacts with (6S)-5,6,7,8-tetrahydrofolate(2-) [PMID 2183217, 9328467, 9473452, 12450384]; L-glutamine.